MYF5 (Homo sapiens): relations recorded in PhosphoSitePlus

MYF5 has its phosphorylation controlled by CSNK2A1 [PMID 9461343].